Testosterone
Drosophila melanogaster, Comparative Toxicogenomics Database, MeSH D013739

Testosterone binds to protein:
- Cyp6a2 (PMID 15030474)

Interactions in context:
- CYP6A2 protein affects the metabolism of Testosterone (PMID 15030474)
